# putative kinase hypothetical protein (PA5006)

Organism: Pseudomonas aeruginosa PAO1
Location: Cytoplasmic
General function: lipopolysaccharide biosynthetic process, lipopolysaccharide core region biosynthetic process
Specific function: ATP binding, phosphotransferase activity, alcohol group as acceptor, transferase activity, transferring phosphorus-containing groups, kinase activity